EC 4.2.1.146: L-galactonate dehydratase

Class: Lyases (EC 4.-.-.-) > Carbon-oxygen lyases (EC 4.2.-.-) > Hydro-lyases (EC 4.2.1.-)
Reaction catalysed:
- L-galactonate = 2-dehydro-3-deoxy-L-galactonate + H2O
Rhea reactions: L-galactonate = 2-dehydro-3-deoxy-L-galactonate + H2O (RHEA:38103)
Comments:
- The enzyme takes part in a D-galacturonate degradation pathway in the fungi Trichoderma reesei (Hypocrea jecorina) and Aspergillus niger.
Cofactors recorded on its proteins: Mg(2+) (1)
Pathways recorded on its proteins:
- Carbohydrate acid metabolism (1)

Swiss-Prot proteins (1 in 1 organisms):
- Trichoderma reesei (Filamentous fungus) (Hypocrea jecorina): lgd1 (Q0QWS4)
